One subsystem of rhto, a genome-scale metabolic model of Rhodotorula toruloides: 5 reactions and 5 genes.

1. GPI-anchor assembly, step 2, EC 3.5.1.89
   6-(N-acetyl-alpha-D-glucosaminyl)-1-phosphatidyl-1D-myo-inositol + H2O <-> 6-(alpha-D-glucosaminyl)-1-phosphatidyl-1D-myo-inositol + acetate + H+  (endoplasmic reticulum)
   Genes: RHTO_07749
   Note: Included by getModelFromHomology

2. acylation of GPI inositol at 2 position, GPI-anchor assembly, step 3, EC 2.3.-.-
   6-(alpha-D-glucosaminyl)-1-phosphatidyl-1D-myo-inositol + palmitoyl-CoA <-> 6-(alpha-D-glucosaminyl)-O-acyl-1-phosphatidyl-1D-myo-inositol + CoA  (endoplasmic reticulum)
   Genes: RHTO_01266
   Note: Included by getModelFromHomology

3. GPI-anchor assembly, step 6, EC 2.-.-.-
   6-O-[alpha-D-mannosyl-(1->4)-alpha-D-glucosaminyl]-O-acyl-1-phosphatidyl-1D-myo-inositol + phosphatidylethanolamine backbone <-> 6-O-{2-O-[(2-aminoethyl)phosphoryl]-alpha-D-mannosyl-(1->4)-alpha-D-glucosaminyl}-O-acyl-1-phosphatidyl-1D-myo-inositol  (endoplasmic reticulum)
   Genes: RHTO_04504
   Note: Included by getModelFromHomology

4. GPI-anchor assembly, step 7, EC 2.4.1.-
   6-O-{2-O-[(2-aminoethyl)phosphoryl]-alpha-D-mannosyl-(1->4)-alpha-D-glucosaminyl}-O-acyl-1-phosphatidyl-1D-myo-inositol + dolichyl D-mannosyl phosphate <-> 6-O-{alpha-D-mannosyl-(1->6)-2-O-[(2-aminoethyl)phosphoryl]-alpha-D-mannosyl-(1->4)-alpha-D-glucosaminyl}-O-acyl-1-phosphatidyl-1D-myo-inositol + dolichyl phosphate  (endoplasmic reticulum)
   Genes: RHTO_01588
   Note: Included by getModelFromHomology

5. GPI-anchor assembly, step 9, EC 2.-.-.-
   6-O-{alpha-D-mannosyl-(1->2)-alpha-D-mannosyl-(1->6)-2-O-[(2-aminoethyl)phosphoryl]-alpha-D-mannosyl-(1->4)-alpha-D-glucosaminyl}-O-acyl-1-phosphatidyl-1D-myo-inositol + phosphatidylethanolamine backbone <-> 6-[6-(2-aminoethylphosphoryl)-alpha-mannosyl-(1->6)-2-(2-aminoethylphosphoryl)-alpha-mannosyl-(1->6)-alpha-2-(2-aminoethylphosphoryl)mannosyl-(1->4)-alpha-glucosaminyl]-O-acyl-1-phosphatidyl-1D-myo-inositol + diglyceride backbone  (endoplasmic reticulum)
   Genes: RHTO_04838
   Note: Included by getModelFromHomology

Genes: RHTO_01266, RHTO_07749, RHTO_04504, RHTO_01588, RHTO_04838

Subsystem: Glycosylphosphatidylinositol (GPI)-anchor biosynthesis